E4F1 (E4F transcription factor 1)
Homo sapiens, CollecTRI

Content: signed transcription factor to target gene interactions collected from curated and text-mined resources

Activated targets (1):
- CCND1 (cyclin D1): GEREDB; PMID 9418893

Repressed targets (1):
- CCNA2 (cyclin A2): DoRothEA-A, ExTRI, HTRI, TRRUST; PMID 11283272, 14645522, 15805267

Targets with no sign in the literature, counted as activated by default (8):
- RASSF1 (Ras association domain family member 1): ExTRI; PMID 15805267
- E4F1 (E4F transcription factor 1): ExTRI; PMID 10869426
- APRT (adenine phosphoribosyltransferase): ExTRI; PMID 11283272
- CD44 (CD44 molecule (IN blood group)): ExTRI; PMID 15805267
- ACHE (acetylcholinesterase (Yt blood group)): ExTRI; PMID 1387083, 2169022, 2965007
- TCF3 (transcription factor 3): ExTRI; PMID 2960975
- PVR (PVR cell adhesion molecule): ExTRI; PMID 10373523, 10644996, 12730668, 1387083, 16112766, 1831536, 2169022, 2545525, 2956091, 2960975, 9121437, 9418893
- CTNND1 (catenin delta 1): ExTRI; PMID 10869426, 14645522
